Text mining of the figure suggests these Homo sapiens genes: DROSHA, DGCR8, AGO2, POLI

Caption: Biogenesis of miRNA. Most miRNA are transcribed by RNA polymerase II (RNA pol II) as primary‐miRNA (pri‐miRNA), and then processed in the nucleus by Drosha‐DGCR8 into precursor miRNA (pre‐miRNA). The pre‐miRNA is exported to the cytoplasm by exportin‐5 and further cleaved by a complex containing Dicer and TRBP. The functional strand of mature miRNA is incorporated into the RNA‐induced silencing complex (RISC), which contains GW182 and Argonaute protein. As a component of this complex, the mature miRNA regulates gene expression by binding to complementary sequences in the 3′ untranslated region (UTR) or coding regions of its target mRNA, leading to mRNA degradation or translational repression. Alternatively, miRNA can induce translational activation by the 5′UTR of target mRNA. In addition, miRNA can be secreted through the exosomal pathway and regulate gene expression in recipient cells
Paper: Development of miRNA‐based therapeutic approaches for cancer patients. Ryou‐u Takahashi, et al. Cancer Sci. 2019 Apr;110(4):1140-1147. PMC6447849, Figure 1
Pathway figure: Biogenesis of miRNA
